Operon: ykzB to ykoL operon
Species: Bacillus subtilis 168
Database: SubtiWiki

Genes in order:
1. ykzB (BSU_13320): unknown
2. ykoL (BSU_13330): unknown

Activated by: phoP, tnrA
Sigma factor: sigA
